TIF2 (SGD:S000003674)
GO-CAM causal activity model. Organism: Saccharomyces cerevisiae S288C.

Annotated activities:
- TIF2 has ATP-dependent activity, acting on RNA [PMID 24471916]
- TIF2 has RNA helicase activity [PMID 1502180]
- TIF2 acts in translational initiation [PMID 1502180]
- TIF2 acts in positive regulation of formation of translation preinitiation complex [PMID 30281017]
- TIF2 has translation initiation factor activity [PMID 1502180]
Other statements:
- TIF2 (located in cytoplasm) [PMID 11914276]
- TIF2 (located in cytoplasmic stress granule) [PMID 26777405]
- TIF2 (located in plasma membrane) [PMID 16622836]
- TIF2 (part of eukaryotic translation initiation factor 4F complex) [PMID 10409745]